Pathway figure: Schematic diagram for the signaling pathway involved in dexamethasone-induced TRPC4 channel activity
Paper: The Roles of Rasd1 small G proteins and leptin in the activation of TRPC4 transient receptor potential channels. Jinhong Wie, et al. Channels (Austin). 2015 Jul-Aug;9(4):186-195. PMC4594510, F4
Automatic matches of the figure's words to Homo sapiens gene names (unchecked): TRPC4, JAK2, RASD1, NACA2

Caption: Schematic diagram for the signaling pathway involved in dexamethasone-induced TRPC4 channel activity. Rasd1 is classified as a guanine nucleotide exchange factor (GEF) for Gαi proteins. Dexamethasone enhanced Rasd1 that promotes GDP to GTP exchange in Gαi proteins and triggers it to be functionally active until the intrinsic GTPase activity of Gαi proteins turns off the signal by hydrolyzing GTP to GDP. Gαi-GTP protein activates TRPC4β channel. Leptin binds to its receptor (LRB) to activate Jak2, which phosphorylates IRS proteins and activates PI3 kinase. PI3 kinase activates PLCγ1 to increase TRPC4 channel activity.
